Simplified scheme of liver architecture and Wnt/ Beta-catenin signalling
Paracrine and autocrine regulation of gene expression by Wnt-inhibitor Dickkopf in wild-type and mutant hepatocytes. Niklas Hartung, et al. BMC Syst Biol. 2017;11:98. PMC5640931, F1

Simplified scheme of liver architecture and Wnt/ β-catenin signalling. a: The human liver is composed of two lobes of unequal size. It is supplied with blood from two sources, the hepatic portal vein and the hepatic arteries. The blood is distributed into capillaries that enter the liver lobules, which are hexagonal substructures that form the functional units of the liver. The blood flows through the sinusoids of the lobules from the portal vein (PV) to the central vein (CV). Hepatocytes surround the sinusoids separated by space of Disse. Typically, 15 to 25 hepatocytes align along the porto-central axis. b: The central component of the Wnt/ β-catenin signalling pathway is β-catenin (purple). β-Catenin is constantly produced and degraded and maintains a low expression level. The degradation is predominantly mediated by a destruction complex comprising APC (grey), Axin and the kinase GSK. Upon stimulation by Wnt ligands (grey), the Wnt receptor complex activates intracellular proteins including Dishevelled (Dsh) that induce a partial inactivation of the destruction complex. In consequence, β-catenin degradation is impaired and more β-catenin can translocate into the nucleus. There, it binds to transcriptional regulators of the TCF family and co-regulates the expression of target genes. In particular, β-catenin/TCF complexes induce the expression of Dkk (green). Dkk is secreted by the cells and acts as an inhibitor of the pathway by competing with Wnt for receptor binding. The colours highlighting Wnt, APC, β-catenin, target genes and Dkk correspond to the colour code used throughout the manuscript

Text mining of the figure suggests these Homo sapiens genes: PC, APC, CTNNB1
